MEOX1 (mesenchyme homeobox 1)
Signalling relations curated in SPIKE. Organism: Homo sapiens.

Interacts with: PAX1 (Y2H) [PMID 11423130]